UDP-N-acetyl-alpha-D-glucosamine biosynthesis in Brucella melitensis biotype 2 (strain ATCC 23457)

Class: Nucleotide-sugar biosynthesis

Sub-pathway: N-acetyl-alpha-D-glucosamine 1-phosphate from alpha-D-glucosamine 6-phosphate (route II)
Step 2 of 2: Bifunctional protein GlmU, gene glmU (BMEA_B0557), UniProt C0RLA4, EC 2.7.7.23, 2.3.1.157
  alpha-D-glucosamine 1-phosphate + acetyl-CoA = N-acetyl-alpha-D-glucosamine 1-phosphate + CoA + H(+) [RHEA:13725]
  N-acetyl-alpha-D-glucosamine 1-phosphate + UTP + H(+) = UDP-N-acetyl-alpha-D-glucosamine + diphosphate [RHEA:13509]
  Cofactors: Mg(2+)
  Location: Cytoplasm
  Evidence for the pathway: by sequence model

Sub-pathway: UDP-N-acetyl-alpha-D-glucosamine from N-acetyl-alpha-D-glucosamine 1-phosphate
Step 1 of 1: Bifunctional protein GlmU, gene glmU (BMEA_B0557), UniProt C0RLA4, EC 2.7.7.23, 2.3.1.157
  alpha-D-glucosamine 1-phosphate + acetyl-CoA = N-acetyl-alpha-D-glucosamine 1-phosphate + CoA + H(+) [RHEA:13725]
  N-acetyl-alpha-D-glucosamine 1-phosphate + UTP + H(+) = UDP-N-acetyl-alpha-D-glucosamine + diphosphate [RHEA:13509]
  Cofactors: Mg(2+)
  Location: Cytoplasm
  Evidence for the pathway: by sequence model
